Target: GALNT15
Organism: Homo sapiens
Identifier: Q8N3T1
Protein name: Polypeptide N-acetylgalactosaminyltransferase 15

Regulation collected from pathway and interaction resources:
1. AR (Androgen receptor) regulates transcription of GALNT15 [HTRIdb; PMID 20610535]

Intercellular roles and location: intracellular, transmembrane